Diversity of microbial community and its metabolic potential for nitrogen and sulfur cycling in sediments of Phu Quoc island, Gulf of Thailand
Diversity of microbial community and its metabolic potential for nitrogen and sulfur cycling in sediments of Phu Quoc island, Gulf of Thailand. Ngoc Tung Quach, et al. Braz J Microbiol. 2021 Sep;52(3):1385-1395. PMC8324613, F4

Genes involved in nitrogen cycle as depicted by the width of lines. The bold solid lines indicate strong support for a pathway, while dashed line depicts a low abundance for a pathway. Abbreviations: RPKG, reads per kilobase of sequence per gigabase of mapped reads; nif, nitrogenase; gln, glutamine synthetase; ald, alanine dehydrogenase; ure, urease; amo, ammonia monooxygenase; hao, hydroxylamine oxidoreductase; nxr, nitrite oxidoreductase; nap, periplasmic nitrate reductase; nar, nitrate reductase; nir, nitrite reductase; nor, nitric oxide reductase; nos, nitrous oxide reductase; nrf, nitrite reductase

Automatic matches of the figure's words to Homo sapiens gene names (unchecked): NAPA, NAPSA, NBL1, HAAO, ABCD1, NLRP4
